Organism: Pseudomonas fluorescens (strain Pf0-1)

Sub-pathway: glutathione from L-cysteine and L-glutamate
Step 1 of 2: Glutamate--cysteine ligase, gene gshA (Pfl01_0257), UniProt Q3KJQ5, EC 6.3.2.2
  L-cysteine + L-glutamate + ATP = gamma-L-glutamyl-L-cysteine + ADP + phosphate + H(+) [RHEA:13285]
  Evidence for the pathway: by sequence model

Pathway: glutathione biosynthesis (sulfur metabolism) in Pseudomonas fluorescens (strain Pf0-1).
